Organism: Thermus thermophilus (strain ATCC BAA-163 / DSM 7039 / HB27)

Member: Phosphomethylpyrimidine synthase, gene thiC (TT_C0319), UniProt Q72KP6, EC 4.1.99.17
  5-amino-1-(5-phospho-beta-D-ribosyl)imidazole + S-adenosyl-L-methionine = 4-amino-2-methyl-5-(phosphooxymethyl)pyrimidine + CO + 5'-deoxyadenosine + formate + L-methionine + 3 H(+) [RHEA:24840]
  Cofactors: [4Fe-4S] cluster
  Function: Catalyzes the synthesis of the hydroxymethylpyrimidine phosphate (HMP-P) moiety of thiamine from aminoimidazole ribotide (AIR) in a radical S-adenosyl-L-methionine (SAM)-dependent reaction.
  Evidence for the pathway: by sequence model
Member: Thiazole synthase, gene thiG (TT_C0317), UniProt Q72KN9, EC 2.8.1.10
  [ThiS sulfur-carrier protein]-C-terminal-Gly-aminoethanethioate + 2-iminoacetate + 1-deoxy-D-xylulose 5-phosphate = [ThiS sulfur-carrier protein]-C-terminal Gly-Gly + 2-[(2R,5Z)-2-carboxy-4-methylthiazol-5(2H)-ylidene]ethyl phosphate + 2 H2O + H(+) [RHEA:26297]
  Location: Cytoplasm
  Evidence for the pathway: by sequence model
Member: Probable tRNA sulfurtransferase, gene thiI (TT_C1445), UniProt Q72HP1, EC 2.8.1.4
  [ThiI sulfur-carrier protein]-S-sulfanyl-L-cysteine + a uridine in tRNA + 2 reduced [2Fe-2S]-[ferredoxin] + ATP + H(+) = [ThiI sulfur-carrier protein]-L-cysteine + a 4-thiouridine in tRNA + 2 oxidized [2Fe-2S]-[ferredoxin] + AMP + diphosphate [RHEA:24176]
  [ThiS sulfur-carrier protein]-C-terminal Gly-Gly-AMP + S-sulfanyl-L-cysteinyl-[cysteine desulfurase] + AH2 = [ThiS sulfur-carrier protein]-C-terminal-Gly-aminoethanethioate + L-cysteinyl-[cysteine desulfurase] + A + AMP + 2 H(+) [RHEA:43340]
  Location: Cytoplasm
  Evidence for the pathway: by sequence model
Member: Sulfur carrier protein ThiS, gene thiS (TT_C0316), UniProt Q72KL7
  Function: Is the sulfur donor in the synthesis of the thiazole phosphate moiety of thiamine phosphate.
  Evidence for the pathway: curator inference
Member: Sulfur carrier protein adenylyltransferase, gene ttuC (TT_C0979), UniProt Q72J02, EC 2.7.7.80, 2.7.7.73, 2.7.7.-
  [molybdopterin-synthase sulfur-carrier protein]-C-terminal Gly-Gly + ATP + H(+) = [molybdopterin-synthase sulfur-carrier protein]-C-terminal Gly-Gly-AMP + diphosphate [RHEA:43616] PMID:19037260
  [ThiS sulfur-carrier protein]-C-terminal Gly-Gly + ATP + H(+) = [ThiS sulfur-carrier protein]-C-terminal Gly-Gly-AMP + diphosphate [RHEA:43344] PMID:19037260
  [TtuB sulfur-carrier protein]-C-terminal Gly-Gly + ATP + H(+) = [TtuB sulfur-carrier protein]-C-terminal Gly-Gly-AMP + diphosphate [RHEA:55168] PMID:19037260
  Cofactors: Zn(2+)
  Regulation: Enzymatic activity may be regulated by TtuB conjugation.
  Evidence for the pathway: experimental (PMID:19037260)

Sub-pathway: thiamine phosphate from 4-amino-2-methyl-5-diphosphomethylpyrimidine and 4-methyl-5-(2-phosphoethyl)-thiazole
Step 1 of 1: Thiamine-phosphate synthase, gene thiE (TT_C0315), UniProt Q72KL8, EC 2.5.1.3
  2-[(2R,5Z)-2-carboxy-4-methylthiazol-5(2H)-ylidene]ethyl phosphate + 4-amino-2-methyl-5-(diphosphooxymethyl)pyrimidine + 2 H(+) = thiamine phosphate + CO2 + diphosphate [RHEA:47844]
  2-(2-carboxy-4-methylthiazol-5-yl)ethyl phosphate + 4-amino-2-methyl-5-(diphosphooxymethyl)pyrimidine + 2 H(+) = thiamine phosphate + CO2 + diphosphate [RHEA:47848]
  4-methyl-5-(2-phosphooxyethyl)-thiazole + 4-amino-2-methyl-5-(diphosphooxymethyl)pyrimidine + H(+) = thiamine phosphate + diphosphate [RHEA:22328]
  Cofactors: Mg(2+)
  Evidence for the pathway: by sequence model

Pathway: thiamine diphosphate biosynthesis (cofactor biosynthesis) in Thermus thermophilus (strain ATCC BAA-163 / DSM 7039 / HB27).
